Possible Homo sapiens genes, matched automatically to the figure's text: CCNB1, PTCH1, EGF, PIK3CA, EGFR, KRAS, SUFU, PTEN, BRAF, MTOR, BAD, IHH, DHH, SHH, RHOA, RHO, SMO, LRP5, LRP6, APC, TGFBR2, TGFBR1, SMAD7, SMAD4, CTNNB1, GLI3, LEF1, SMAD2, SMAD3

Caption: The transmission of the non-classical Hedgehog (Hh) signaling pathway. (A) Patched 1 (PTCH1)-independent actions, where down-regulated in rhabdomyosarcoma LIM protein (DRAL) and tumor-up-regulated CARD-containing antagonist of caspase-nine (TUCAN) form a pro-apoptotic complex that activates caspase-9 and caspase-3, thereby regulating cell apoptosis and the cell cycle. (B) Smoothened (SMO)-mediated signaling that is independent of GLI family zinc finger 1 (GLI1). SMO activates small G proteins such as Rac1 and RhoA, influencing cytoskeletal rearrangement and consequently regulating cell migration and axon guidance. (C) PTCH1-SMO independent mechanism of GLI1 activation. It shows how multiple signaling pathways including epidermal growth factor (EGF) , Wnt, and transforming growth factor-beta (TGF-β) converge to ultimately activate GLI1 and GLI family zinc finger 2 (GLI2) transcription factors. This mechanism involves a complex signaling network, including the participation of various molecules such as Kirsten rat sarcoma viral oncogene homolog (KRAS), protein kinase B (AKT), β-catenin, and suppressor of mothers against decapentaplegic (SMAD) proteins, ultimately leading to the activation and nuclear translocation of GLI transcription factors. IHH: Indian Hedgehog; SHH: Sonic Hedgehog; DHH: Desert Hedgehog; PKA: protein kinase A; PI3K: phosphatidylinositol 3-kinase; SFK: Src family kinases; RAC: Rac family small GTPase 1; PLCγ: phospholipase C gamma; mTOR: mammalian target of rapamycin; EGF: epidermal growth factor; EGFR: epidermal growth factor receptor; PIK3CA: phosphatidylinositol-4,5-bisphosphate 3-kinase, catalytic subunit alpha; PIP2: phosphatidylinositol (4,5)-bisphosphate; PIP3: phosphatidylinositol (3,4,5)-trisphosphate; PTEN: phosphatase and tensin homolog deleted on chromosome ten; BRAF: v-raf murine sarcoma viral oncogene homolog; S6K1: ribosomal protein S6 kinase beta-1; MEK: mitogen-activated protein kinase kinase; NF-κB: nuclear factor-kappa B; BAD: Bcl-2-associated death promoter; MAPK: mitogen-activated protein kinase; SUFU: suppressor of fused; GLI3: GLI family zinc finger 3; LRP5/6: low-density lipoprotein receptor-related protein 5/6; Dvl: dishevelled; AXIN: axis inhibition protein; APC: antigen-presenting cell; CK1: casein kinase 1; GSK-3β: glycogen synthase kinase 3 beta; TGF: transforming growth factor; LEF1: lymphoid enhancer-binding factor 1; TGFβR2: transforming growth factor beta receptor 2; TGFβR1: transforming growth factor beta receptor 1; SMM: smooth muscle myosin; SMA: smooth muscle actin
Paper: Probing the biological efficacy and mechanistic pathways of natural compounds in breast cancer therapy via the Hedgehog signaling pathway. Yining Cheng, et al. J Pharm Anal. 2025 Apr;15(4). PMC12023894, F2
Pathway figure: Transmission of the non-classical Hedgehog (Hh) signaling pathway
